Drug and Solute Transporters in Mediating Resistance to Novel Therapeutics in Multiple Myeloma
Drug and Solute Transporters in Mediating Resistance to Novel Therapeutics in Multiple Myeloma. Rachel L. Mynott, et al. ACS Pharmacol Transl Sci. 2021 Jun 11;4(3):1050-1065. PMC8204322, F2

Proteasome inhibitor and IMiD mechanisms of action relating to solute carrier transporters. xCT (and CD98hc) imports extracellular cystine in exchange for glutamate. Cystine is converted to cysteine which feeds into the glutathione synthesis pathway. Glutathione is an antioxidant which lowers reactive oxygen species (ROS) levels, increasing cell survival. Inhibition of xCT reduces intracellular glutathione and increases the efficacy of PIs. MCT proteins, for example, MCT1 which forms a complex with CD147, export the large quantities of lactate produced by cancer cells to avoid apoptosis due to the acidosis caused by elevated lactate levels. IMiDs competitively bind MCT1/CD147, preventing CRBN from binding and stabilizing the complex. The LAT1/CD98hc complex imports various large neutral amino acids, increasing angiogenesis as well as the proliferation and migration of cancer cells. IMiDs bind CRBN (which is responsible for quality control of LAT1/CD98hc), causing destabilization of the complex.
